SynGO synapse annotation of Slc1a7
GO-CAM causal activity model. Organism: Mus musculus.
Rationale: The paper characterizes the expression of EAAT4 and EAAT5 in the vestibular type I hair cells. These cells have post-synaptic calycal endings which restrict the diffusion of glutamate following endocytosis, so that uptake of glutamate by supporting cells is not plausible. Figure 5: immunogold-labelling electron microscopy leads to the finding that the hair cells, as well as the calycal membrane facing the synaptic cleft, both harbor EAAT4 and EAAT5, supporting the notion that the transporters are located at both the pre- and postsynaptic membranes. Table 1 presents the quantification of the immuogold labeling. Figure 6 is a summarizing scheme.. Experimental description: Experiments were performed on young adult (3-5 week old) Swiss mice of both sexes in accordance with French Ministry of Agriculture regulations and the European Community Council

Annotated activities:
1. activity of Slc1a7 [electron microscopy, immunodetection assay: PMID 23049999]
   occurs in: presynaptic membrane (part of glutamatergic synapse (part of cochlea)) [PMID 23049999]

Gene products: Slc1a7